Copper
Tachysurus fulvidraco, Comparative Toxicogenomics Database, MeSH D003300

Interactions in context:
- [[Copper results in increased abundance of Copper Sulfate] which co-treated with T0901317] results in decreased expression of ACACA mRNA (PMID 30100477)
- [Copper Sulfate results in increased abundance of Copper] which affects the expression of ACACA mRNA (PMID 30100477)
- [Copper Sulfate results in increased abundance of Copper] which results in decreased expression of ACACA mRNA (PMID 30100477)
- dorsomorphin inhibits the reaction [[Copper Sulfate results in increased abundance of Copper] which results in decreased expression of ACACA mRNA] (PMID 30100477)
- fatostatin promotes the reaction [[Copper Sulfate results in increased abundance of Copper] which results in decreased expression of ACACA mRNA] (PMID 30100477)
- [Copper Sulfate results in increased abundance of Copper] which affects the expression of APOAI mRNA (PMID 30100477)
- [[Copper Sulfate results in increased abundance of Copper] which co-treated with fatostatin] results in increased expression of APOAI mRNA (PMID 30100477)
- [[Copper Sulfate results in increased abundance of Copper] which co-treated with T0901317] results in increased expression of APOAI mRNA (PMID 30100477)
- [Copper Sulfate results in increased abundance of Copper] which results in increased expression of APOAI mRNA (PMID 30100477)
- dorsomorphin inhibits the reaction [[Copper Sulfate results in increased abundance of Copper] which results in increased expression of APOAI mRNA] (PMID 30100477)
- [Copper Sulfate results in increased abundance of Copper] which affects the expression of APOBA mRNA (PMID 30100477)
- [[Copper Sulfate results in increased abundance of Copper] which co-treated with dorsomorphin] results in increased expression of APOBA mRNA (PMID 30100477)
- [[Copper Sulfate results in increased abundance of Copper] which co-treated with fatostatin] results in increased expression of APOBA mRNA (PMID 30100477)
- [Copper Sulfate results in increased abundance of Copper] which results in increased expression of APOBA mRNA (PMID 30100477)
- T0901317 promotes the reaction [[Copper Sulfate results in increased abundance of Copper] which results in increased expression of APOBA mRNA] (PMID 30100477)
- [Copper Sulfate results in increased abundance of Copper] which affects the expression of CD36 mRNA (PMID 30100477)
- [[Copper Sulfate results in increased abundance of Copper] which co-treated with fatostatin] results in decreased expression of CD36 mRNA (PMID 30100477)
- [[dorsomorphin results in increased abundance of Copper] which co-treated with T0901317] results in increased expression of CD36 mRNA (PMID 30100477)
- T0901317 promotes the reaction [[Copper Sulfate results in increased abundance of Copper] which results in decreased expression of CD36 mRNA] (PMID 30100477)
- [Copper Sulfate results in increased abundance of Copper] which affects the expression of FABP2 mRNA (PMID 30100477)
- [Copper Sulfate results in increased abundance of Copper] which results in decreased expression of FABP2 mRNA (PMID 30100477)
- dorsomorphin inhibits the reaction [[Copper Sulfate results in increased abundance of Copper] which results in decreased expression of FABP2 mRNA] (PMID 30100477)
- fatostatin promotes the reaction [[Copper Sulfate results in increased abundance of Copper] which results in decreased expression of FABP2 mRNA] (PMID 30100477)
- T0901317 promotes the reaction [[Copper Sulfate results in increased abundance of Copper] which results in decreased expression of FABP2 mRNA] (PMID 30100477)
- [Copper Sulfate results in increased abundance of Copper] which affects the expression of FASN mRNA (PMID 30100477)
- [Copper Sulfate results in increased abundance of Copper] which results in decreased activity of FASN protein (PMID 30100477)
- [Copper Sulfate results in increased abundance of Copper] which results in decreased expression of FASN mRNA (PMID 30100477)
- dorsomorphin inhibits the reaction [[Copper Sulfate results in increased abundance of Copper] which results in decreased expression of FASN mRNA] (PMID 30100477)
- fatostatin promotes the reaction [[Copper Sulfate results in increased abundance of Copper] which results in decreased activity of FASN protein] (PMID 30100477)
- fatostatin promotes the reaction [[Copper Sulfate results in increased abundance of Copper] which results in decreased expression of FASN mRNA] (PMID 30100477)
- T0901317 promotes the reaction [[Copper Sulfate results in increased abundance of Copper] which results in decreased expression of FASN mRNA] (PMID 30100477)
- [Copper Sulfate results in increased abundance of Copper] which affects the activity of G6PD protein (PMID 30100477)
- [Copper Sulfate results in increased abundance of Copper] which affects the expression of G6PD mRNA (PMID 30100477)
- [[Copper Sulfate results in increased abundance of Copper] which co-treated with fatostatin] results in decreased expression of G6PD mRNA (PMID 30100477)
- [[Copper Sulfate results in increased abundance of Copper] which co-treated with T0901317] results in decreased expression of G6PD mRNA (PMID 30100477)
- [Copper Sulfate results in increased abundance of Copper] which results in decreased activity of G6PD protein (PMID 30100477)
- [Copper Sulfate results in increased abundance of Copper] which results in decreased expression of G6PD mRNA (PMID 30100477)
- dorsomorphin inhibits the reaction [[Copper Sulfate results in increased abundance of Copper] which results in decreased expression of G6PD mRNA] (PMID 30100477)
- fatostatin promotes the reaction [[Copper Sulfate results in increased abundance of Copper] which results in decreased activity of G6PD protein] (PMID 30100477)
- [Copper Sulfate results in increased abundance of Copper] which affects the expression of LPL mRNA (PMID 30100477)
- [Copper Sulfate results in increased abundance of Copper] which results in increased expression of LPL mRNA (PMID 30100477)
- dorsomorphin inhibits the reaction [[Copper Sulfate results in increased abundance of Copper] which results in increased expression of LPL mRNA] (PMID 30100477)
- fatostatin promotes the reaction [[Copper Sulfate results in increased abundance of Copper] which results in increased expression of LPL mRNA] (PMID 30100477)
- T0901317 promotes the reaction [[Copper Sulfate results in increased abundance of Copper] which results in increased expression of LPL mRNA] (PMID 30100477)
- [Copper Sulfate results in increased abundance of Copper] which affects the expression of MTTP mRNA (PMID 30100477)
- [Copper Sulfate results in increased abundance of Copper] which results in increased expression of MTTP mRNA (PMID 30100477)
- dorsomorphin inhibits the reaction [[Copper Sulfate results in increased abundance of Copper] which results in increased expression of MTTP mRNA] (PMID 30100477)
- fatostatin promotes the reaction [[Copper Sulfate results in increased abundance of Copper] which results in increased expression of MTTP mRNA] (PMID 30100477)
- T0901317 promotes the reaction [[Copper Sulfate results in increased abundance of Copper] which results in increased expression of MTTP mRNA] (PMID 30100477)
- [Copper Sulfate results in increased abundance of Copper] which affects the expression of PGD mRNA (PMID 30100477)
- [[Copper Sulfate results in increased abundance of Copper] which co-treated with fatostatin] results in decreased expression of PGD mRNA (PMID 30100477)
- [Copper Sulfate results in increased abundance of Copper] which results in decreased expression of PGD mRNA (PMID 30100477)
- dorsomorphin inhibits the reaction [[Copper Sulfate results in increased abundance of Copper] which results in decreased expression of PGD mRNA] (PMID 30100477)
- [Copper Sulfate results in increased abundance of Copper] which affects the expression of PPARG mRNA (PMID 30100477)
- [Copper Sulfate results in increased abundance of Copper] which results in decreased expression of PPARG mRNA (PMID 30100477)
- T0901317 promotes the reaction [[Copper Sulfate results in increased abundance of Copper] which results in decreased expression of PPARG mRNA] (PMID 30100477)
- [Copper Sulfate results in increased abundance of Copper] which affects the expression of PRKAA1 mRNA (PMID 30100477)
- [Copper Sulfate results in increased abundance of Copper] which affects the expression of PRKAA2 mRNA (PMID 30100477)
- [Copper Sulfate results in increased abundance of Copper] which results in increased expression of PRKAA2 mRNA (PMID 30100477)
- dorsomorphin inhibits the reaction [[Copper Sulfate results in increased abundance of Copper] which results in increased expression of PRKAA2 mRNA] (PMID 30100477)
- [Copper Sulfate results in increased abundance of Copper] which affects the expression of PRKAB1 mRNA (PMID 30100477)
- [Copper Sulfate results in increased abundance of Copper] which results in increased expression of PRKAB1 mRNA (PMID 30100477)
- dorsomorphin inhibits the reaction [[Copper Sulfate results in increased abundance of Copper] which results in increased expression of PRKAB1 mRNA] (PMID 30100477)
- [Copper Sulfate results in increased abundance of Copper] which affects the expression of PRKAG1 mRNA (PMID 30100477)
- [[Copper Sulfate results in increased abundance of Copper] which co-treated with dorsomorphin] results in decreased expression of PRKAG1 mRNA (PMID 30100477)
- [Copper Sulfate results in increased abundance of Copper] which results in increased expression of PRKAG2 mRNA (PMID 30100477)
- dorsomorphin inhibits the reaction [[Copper Sulfate results in increased abundance of Copper] which results in increased expression of PRKAG2 mRNA] (PMID 30100477)
- [Copper Sulfate results in increased abundance of Copper] which affects the expression of SLC27A4 mRNA (PMID 30100477)
- [[Copper Sulfate results in increased abundance of Copper] which co-treated with fatostatin] results in decreased expression of SLC27A4 mRNA (PMID 30100477)
- [[Copper Sulfate results in increased abundance of Copper] which co-treated with T0901317] results in decreased expression of SLC27A4 mRNA (PMID 30100477)
- [Copper Sulfate results in increased abundance of Copper] which results in decreased expression of SLC27A4 mRNA (PMID 30100477)
- [Copper Sulfate results in increased abundance of Copper] which affects the expression of SREBF1 mRNA (PMID 30100477)
- [Copper Sulfate results in increased abundance of Copper] which results in decreased expression of SREBF1 mRNA (PMID 30100477)
- fatostatin promotes the reaction [[Copper Sulfate results in increased abundance of Copper] which results in decreased expression of SREBF1 mRNA] (PMID 30100477)

Effects on cell and tissue processes:
- [Copper Sulfate results in increased abundance of Copper] which results in decreased ATP biosynthetic process, in Enterocytes, Cells, Cultured (PMID 30100477)
- dorsomorphin inhibits the reaction [[Copper Sulfate results in increased abundance of Copper] which results in decreased ATP biosynthetic process], in Enterocytes, Cells, Cultured (PMID 30100477)
- [Copper Sulfate results in increased abundance of Copper] which results in decreased isocitrate dehydrogenase [NAD(P)+] activity, in Enterocytes, Cells, Cultured (PMID 30100477)
- dorsomorphin inhibits the reaction [[Copper Sulfate results in increased abundance of Copper] which results in decreased isocitrate dehydrogenase [NAD(P)+] activity], in Enterocytes, Cells, Cultured (PMID 30100477)
- fatostatin promotes the reaction [[Copper Sulfate results in increased abundance of Copper] which results in decreased isocitrate dehydrogenase [NAD(P)+] activity], in Enterocytes, Cells, Cultured (PMID 30100477)
- T0901317 promotes the reaction [[Copper Sulfate results in increased abundance of Copper] which results in decreased isocitrate dehydrogenase [NAD(P)+] activity], in Enterocytes, Cells, Cultured (PMID 30100477)
- [Copper Sulfate results in increased abundance of Copper] which affects malic enzyme activity, in Intestines (PMID 30100477)
- [Copper Sulfate results in increased abundance of Copper] which results in decreased malic enzyme activity, in Enterocytes, Cells, Cultured (PMID 30100477)
- dorsomorphin inhibits the reaction [[Copper Sulfate results in increased abundance of Copper] which results in decreased malic enzyme activity], in Enterocytes, Cells, Cultured (PMID 30100477)
- fatostatin promotes the reaction [[Copper Sulfate results in increased abundance of Copper] which results in decreased malic enzyme activity], in Enterocytes, Cells, Cultured (PMID 30100477)
- T0901317 promotes the reaction [[Copper Sulfate results in increased abundance of Copper] which results in decreased malic enzyme activity], in Enterocytes, Cells, Cultured (PMID 30100477)
- [Copper Sulfate results in increased abundance of Copper] which affects triglyceride biosynthetic process, in Intestines (PMID 30100477)
- [Copper Sulfate results in increased abundance of Copper] which results in decreased triglyceride biosynthetic process, in Enterocytes, Cells, Cultured (PMID 30100477)
- dorsomorphin inhibits the reaction [[Copper Sulfate results in increased abundance of Copper] which results in decreased triglyceride biosynthetic process], in Enterocytes, Cells, Cultured (PMID 30100477)
- fatostatin promotes the reaction [[Copper Sulfate results in increased abundance of Copper] which results in decreased triglyceride biosynthetic process], in Enterocytes, Cells, Cultured (PMID 30100477)
- T 0070907 promotes the reaction [[Copper Sulfate results in increased abundance of Copper] which results in decreased triglyceride biosynthetic process], in Enterocytes, Cells, Cultured (PMID 30100477)
